ModelSEED model template for microbial. Each reaction is followed by the functional roles that bring it into a model.

NADH + H2O2 + H+ => 2 H2O + NAD (rxn00066; conditional)
  requires: NADH peroxidase (EC 1.11.1.1)
NAD + D-mannitol, 1-(dihydrogenphosphate) <=> NADH + H+ + D-fructose-6-phosphate (rxn00546; conditional)
  requires: Mannitol-1-phosphate 5-dehydrogenase (EC 1.1.1.17) OR mannitol-1-phosphate 5-dehydrogenase (EC 1.1.1.17)
NAD + D-mannitol, 1-(dihydrogenphosphate) <=> NADH + H+ + D-fructose-6-phosphate (rxn00546; gapfilling)
NAD + D-mannitol, 1-(dihydrogenphosphate) <=> NADH + H+ + D-fructose-6-phosphate (rxn00546; gapfilling)
PPi + D-fructose-6-phosphate <=> Phosphate + H+ + D-fructose-1,6-bisphosphate (rxn00551; conditional)
  requires: Pyrophosphate--fructose 6-phosphate 1-phosphotransferase, beta subunit (EC 2.7.1.90) OR Pyrophosphate--fructose 6-phosphate 1-phosphotransferase, alpha subunit (EC 2.7.1.90)
ATP + CoA + Propionate <=> PPi + AMP + Propionyl-CoA (rxn00674; conditional)
  requires: Propionate--CoA ligase (EC 6.2.1.17)
Phosphoenolpyruvate + Glycerone <=> Pyruvate + Glycerone-phosphate (rxn00745; conditional)
  requires: DHA-specific IIA component OR DHA-specific EI component OR Phosphoenolpyruvate-dihydroxyacetone phosphotransferase (EC 2.7.1.121), subunit DhaM OR Phosphoenolpyruvate-dihydroxyacetone phosphotransferase (EC 2.7.1.121), ADP-binding subunit DhaL OR DHA-specific phosphocarrier protein HPr OR Phosphoenolpyruvate-dihydroxyacetone phosphotransferase (EC 2.7.1.121), dihydroxyacetone binding subunit DhaK OR phosphoenolpyruvate---glycerone phosphotransferase (EC 2.7.1.121)
Pyruvate + H+ <=> CO2 + Acetaldehyde (rxn00168; conditional)
  requires: Pyruvate decarboxylase (EC 4.1.1.1) OR pyruvate decarboxylase (EC 4.1.1.1)
NAD + CoA + ACTN <=> NADH + Acetyl-CoA + H+ + Acetaldehyde (rxn09953; conditional)
  requires: Dihydrolipoamide dehydrogenase of acetoin dehydrogenase (EC 1.8.1.4) AND Acetoin dehydrogenase E1 component beta-subunit (EC 1.2.4.-) AND Dihydrolipoamide acetyltransferase component (E2) of acetoin dehydrogenase complex (EC 2.3.1.-) AND Acetoin dehydrogenase E1 component alpha-subunit (EC 1.2.4.-)
H2O + 1,3-Bisphospho-D-glycerate => Phosphate + H+ + 3-Phosphoglycerate (rxn01103; conditional)
  requires: Acylphosphate phosphohydrolase (EC 3.6.1.7), putative
NAD + Dihydrolipoamide <=> NADH + H+ + Lipoamide (rxn01241; conditional)
  requires: Dihydrolipoamide dehydrogenase of branched-chain alpha-keto acid dehydrogenase (EC 1.8.1.4) OR Dihydrolipoamide dehydrogenase (EC 1.8.1.4) OR Dihydrolipoamide dehydrogenase of 2-oxoglutarate dehydrogenase (EC 1.8.1.4) OR Dihydrolipoamide dehydrogenase of pyruvate dehydrogenase complex (EC 1.8.1.4) OR Dihydrolipoamide dehydrogenase of acetoin dehydrogenase (EC 1.8.1.4) OR Putative Dihydrolipoamide dehydrogenase (EC 1.8.1.4)
H2O + Brachiose => 2 D-Glucose (rxn01259; conditional)
  requires: Oligo-1,6-glucosidase (EC 3.2.1.10)
D-Glucose <=> D-Fructose (rxn00223; conditional)
  requires: Xylose isomerase (EC 5.3.1.5)
ATP + D-Fructose <=> ADP + H+ + D-fructose-6-phosphate (rxn00547; conditional)
  requires: Fructokinase (EC 2.7.1.4)
NAD + 3-Hydroxyisobutyrate <=> NADH + H+ + 3-Oxo-2-methylpropanoate (rxn01480; conditional)
  requires: 3-hydroxyisobutyrate dehydrogenase (EC 1.1.1.31) OR 3-hydroxyacyl-CoA dehydrogenase (EC 1.1.1.35)
NADP + 1,2-Propanediol <=> NADPH + H+ + Lactaldehyde (rxn01879; conditional)
  requires: Putative iron-containing NADPH-dependent propanol dehydrogenase OR aldehyde reductase (EC 1.1.1.21)
O2 + 2 Isobutyryl-CoA => 2 H2O + 2 Methacrylyl-CoA (rxn01923; conditional)
  requires: Butyryl-CoA dehydrogenase (EC 1.3.99.2)
H+ + ALCTT => CO2 + ACTN (rxn02113; conditional)
  requires: Alpha-acetolactate decarboxylase (EC 4.1.1.5)
O2 + 2 2-Methylbutyryl-CoA => 2 H2O + 2 Tiglyl-CoA (rxn02268; conditional)
  requires: Acyl-CoA dehydrogenase, short-chain specific (EC 1.3.99.2) OR Butyryl-CoA dehydrogenase (EC 1.3.99.2)
NAD + (S,S)-2,3-Butanediol <=> NADH + H+ + (S)-Acetoin (rxn02632; conditional)
  requires: 2,3-butanediol dehydrogenase, R-alcohol forming, (R)- and (S)-acetoin-specific (EC 1.1.1.4) OR 2,3-butanediol dehydrogenase, S-alcohol forming, (S)-acetoin-specific (EC 1.1.1.76)
ATP + DKH <=> ADP + H+ + DKHP (rxn03932; conditional)
  requires: 5-keto-2-deoxygluconokinase (EC 2.7.1.92) AND 5-deoxy-glucuronate isomerase (EC 5.3.1.-)
NAD + L-Idonate <=> NADH + H+ + 5-Dehydrogluconate (rxn03953; conditional)
  requires: L-idonate 5-dehydrogenase (EC 1.1.1.264)
NADP + L-Idonate <=> NADPH + H+ + 5-Dehydrogluconate (rxn03954; conditional)
  requires: L-idonate 5-dehydrogenase (EC 1.1.1.264) OR L-idonate 2-dehydrogenase (EC 1.1.1.128)
NADP + GLCN <=> NADPH + H+ + 5-Dehydrogluconate (rxn01278; conditional)
  requires: 5-keto-D-gluconate 5-reductase (EC 1.1.1.69) OR gluconate 5-dehydrogenase (EC 1.1.1.69)
Phosphoenolpyruvate [inside] + N-Acetyl-D-glucosamine [outside] <=> Pyruvate [inside] + N-Acetyl-D-glucosamine 6-phosphate [inside] (rxn05485; conditional)
  requires: Phosphoenolpyruvate-protein phosphotransferase of PTS system (EC 2.7.3.9) AND Phosphocarrier protein of PTS system AND PTS system, N-acetylglucosamine-specific IIB component (EC 2.7.1.69) AND PTS system, N-acetylglucosamine-specific IIC component (EC 2.7.1.69)
Phosphoenolpyruvate [inside] + Dulcose [outside] <=> Pyruvate [inside] + Galactitol 1-phosphate [inside] (rxn05567; conditional)
  requires: PTS system, galactitol-specific IIA component (EC 2.7.1.69) AND PTS system, galactitol-specific IIB component (EC 2.7.1.69) AND Phosphoenolpyruvate-protein phosphotransferase of PTS system (EC 2.7.3.9) AND Phosphocarrier protein of PTS system AND PTS system, galactitol-specific IIC component (EC 2.7.1.69)
TPP + ALCTT <=> Pyruvate + 2-Hydroxyethyl-ThPP (rxn02185; conditional)
  requires: Acetolactate synthase small subunit (EC 2.2.1.6), predicted, Archaeal type OR (Acetolactate synthase small subunit (EC 2.2.1.6) AND Acetolactate synthase large subunit (EC 2.2.1.6)) OR Acetolactate synthase small subunit (EC 2.2.1.6), Xanthomonadales type OR Acetolactate synthase small subunit (EC 2.2.1.6), predicted OR Acetolactate synthase small subunit (EC 2.2.1.6), predicted, Archaeal type 2 OR Acetolactate synthase, catabolic (EC 2.2.1.6) OR acetolactate synthase (EC 2.2.1.6)
2-Oxobutyrate + 2-Hydroxyethyl-ThPP <=> TPP + 2-Aceto-2-hydroxybutanoate (rxn03194; conditional)
  requires: Acetolactate synthase small subunit (EC 2.2.1.6), predicted, Archaeal type OR (Acetolactate synthase small subunit (EC 2.2.1.6) AND Acetolactate synthase large subunit (EC 2.2.1.6)) OR Acetolactate synthase small subunit (EC 2.2.1.6), Xanthomonadales type OR Acetolactate synthase small subunit (EC 2.2.1.6), predicted OR Acetolactate synthase small subunit (EC 2.2.1.6), predicted, Archaeal type 2 OR acetolactate synthase (EC 2.2.1.6)
Phosphoenolpyruvate [inside] + Ursin [outside] <=> Pyruvate [inside] + Arbutin-6P [inside] (rxn05501; conditional)
  requires: PTS system, beta-glucoside-specific IIC component (EC 2.7.1.69) AND Phosphoenolpyruvate-protein phosphotransferase of PTS system (EC 2.7.3.9) AND Phosphocarrier protein of PTS system AND PTS system, beta-glucoside-specific IIA component (EC 2.7.1.69) AND PTS system, beta-glucoside-specific IIB component (EC 2.7.1.69)
Phosphoenolpyruvate [inside] + CELB [outside] <=> Pyruvate [inside] + cellobiose 6-phoshate [inside] (rxn05518; conditional)
  requires: (PTS system, cellobiose-specific IIA component (EC 2.7.1.69) AND PTS system, cellobiose-specific IIC component (EC 2.7.1.69)) OR PTS system, cellobiose-specific IIB component (EC 2.7.1.69)
H2O + cellobiose 6-phoshate => D-Glucose + D-glucose-6-phosphate (rxn00608; conditional)
  requires: 6-phospho-beta-glucosidase (EC 3.2.1.86)
NADP + D-glucose-6-phosphate <=> NADPH + H+ + 6-phospho-D-glucono-1-5-lactone (rxn00604; conditional)
  requires: Glucose-6-phosphate 1-dehydrogenase (EC 1.1.1.49) OR glucose-6-phosphate dehydrogenase (EC 1.1.1.49)
Formate [outside] + H+ [outside] <=> Formate [inside] + H+ [inside] (rxn05559; conditional)
  requires: formate/nitrite transporter family protein OR Formate efflux transporter (TC 2.A.44 family)
Phosphoenolpyruvate [inside] + Salicin [outside] <=> Pyruvate [inside] + Salicin-6P [inside] (rxn05647; conditional)
  requires: PTS system, beta-glucoside-specific IIC component (EC 2.7.1.69) AND Phosphoenolpyruvate-protein phosphotransferase of PTS system (EC 2.7.3.9) AND Phosphocarrier protein of PTS system AND PTS system, beta-glucoside-specific IIA component (EC 2.7.1.69) AND PTS system, beta-glucoside-specific IIB component (EC 2.7.1.69)
NADH + H+ + (2E)-Hexadecenoyl-CoA => NAD + Palmitoyl-CoA (rxn05732; conditional)
  requires: Acyl-CoA dehydrogenase, short-chain specific (EC 1.3.99.2)
H2O + NAD + Aminoacetaldehyde => NADH + Glycine + 2 H+ (rxn05735; conditional)
  requires: Aldehyde dehydrogenase (EC 1.2.1.3)
CO2 + H+ + Succinyl-CoA + Reducedferredoxin <=> CoA + 2-Oxoglutarate + Oxidizedferredoxin (rxn05939; conditional)
  requires: 2-oxoglutarate oxidoreductase, alpha subunit (EC 1.2.7.3) OR 2-oxoglutarate oxidoreductase, gamma subunit (EC 1.2.7.3) OR 2-oxoglutarate oxidoreductase, beta subunit (EC 1.2.7.3) OR 2-oxoglutarate oxidoreductase, delta subunit, putative (EC 1.2.7.3)
2-Oxoglutarate [outside] + H+ [outside] <=> 2-Oxoglutarate [inside] + H+ [inside] (rxn05493; conditional)
  requires: 2-oxoglutarate/malate translocator OR Alpha-ketoglutarate permease
NADH + H+ + Ubiquinone-8 => NAD + Ubiquinol-8 (rxn08975; conditional)
  requires: NADH dehydrogenase (EC 1.6.99.3) OR NADH dehydrogenase, subunit 5
NADH + H+ + 2-Demethylmenaquinone 8 => NAD + 2-Demethylmenaquinol 8 (rxn08976; conditional)
  requires: NADH dehydrogenase (EC 1.6.99.3) OR NADH dehydrogenase, subunit 5
Glycerol-3-phosphate + 2-Demethylmenaquinone 8 => Glycerone-phosphate + 2-Demethylmenaquinol 8 (rxn08558; conditional)
  requires: Aerobic glycerol-3-phosphate dehydrogenase (EC 1.1.5.3) OR (Anaerobic glycerol-3-phosphate dehydrogenase subunit A (EC 1.1.5.3) AND Anaerobic glycerol-3-phosphate dehydrogenase subunit B (EC 1.1.5.3))
Glycerol-3-phosphate + Menaquinone 8 => Glycerone-phosphate + Menaquinol 8 (rxn08557; conditional)
  requires: Aerobic glycerol-3-phosphate dehydrogenase (EC 1.1.5.3) OR (Anaerobic glycerol-3-phosphate dehydrogenase subunit A (EC 1.1.5.3) AND Anaerobic glycerol-3-phosphate dehydrogenase subunit B (EC 1.1.5.3))
Glycolate + Menaquinone 8 => Glyoxalate + Menaquinol 8 (rxn08656; conditional)
  requires: Glycolate dehydrogenase (EC 1.1.99.14), subunit GlcD AND Glycolate dehydrogenase (EC 1.1.99.14), FAD-binding subunit GlcE AND Glycolate dehydrogenase (EC 1.1.99.14), iron-sulfur subunit GlcF
H+ [outside] + Glycolate [outside] <=> H+ [inside] + Glycolate [inside] (rxn05470; conditional)
  requires: Glycolate permease
Glycolate + Ubiquinone-8 <=> Glyoxalate + Ubiquinol-8 (rxn08655; conditional)
  requires: Glycolate dehydrogenase (EC 1.1.99.14), subunit GlcD AND Glycolate dehydrogenase (EC 1.1.99.14), FAD-binding subunit GlcE AND Glycolate dehydrogenase (EC 1.1.99.14), iron-sulfur subunit GlcF
H2O + NAD + Glyoxalate <=> NADH + 2 H+ + Oxalate (rxn05734; conditional)
  requires: Aldehyde dehydrogenase (EC 1.2.1.3)
H2O + alpha-Methyl-D-glucoside <=> D-Glucose + Methanol (rxn09978; conditional)
  requires: Beta-glucosidase (EC 3.2.1.21)
H2O [inside] + ATP [inside] + D-Glucose [outside] => ADP [inside] + Phosphate [inside] + D-Glucose [inside] + H+ [inside] (rxn05147; conditional)
  requires: (Multiple sugar ABC transporter, substrate-binding protein AND Multiple sugar ABC transporter, membrane-spanning permease protein MsmF AND Multiple sugar ABC transporter, membrane-spanning permease protein MsmG) OR Multiple sugar ABC transporter, ATP-binding protein
Maltose + Amylotriose <=> D-Glucose + Maltotetraose (rxn08126; conditional)
  requires: 4-alpha-glucanotransferase (amylomaltase) (EC 2.4.1.25)
Maltose + Maltotetraose <=> D-Glucose + Maltopentaose (rxn08127; conditional)
  requires: 4-alpha-glucanotransferase (amylomaltase) (EC 2.4.1.25)
Maltose + Maltopentaose <=> D-Glucose + Maltohexaose (rxn08128; conditional)
  requires: 4-alpha-glucanotransferase (amylomaltase) (EC 2.4.1.25)
Maltose + Maltohexaose <=> D-Glucose + Maltoheptaose (rxn08129; conditional)
  requires: 4-alpha-glucanotransferase (amylomaltase) (EC 2.4.1.25)
H2O + Maltoheptaose <=> D-Glucose + Maltohexaose (rxn08936; conditional)
  requires: Oligo-1,6-glucosidase (EC 3.2.1.10)
H2O + Maltohexaose <=> D-Glucose + Maltopentaose (rxn08935; conditional)
  requires: Oligo-1,6-glucosidase (EC 3.2.1.10)
H2O + Maltopentaose <=> D-Glucose + Maltotetraose (rxn08934; conditional)
  requires: Oligo-1,6-glucosidase (EC 3.2.1.10)
H2O + Maltotetraose <=> D-Glucose + Amylotriose (rxn08933; conditional)
  requires: Oligo-1,6-glucosidase (EC 3.2.1.10)
H2O [inside] + ATP [inside] + Amylotriose [outside] => ADP [inside] + Phosphate [inside] + H+ [inside] + Amylotriose [inside] (rxn05608; conditional)
  requires: Maltoporin (maltose/maltodextrin high-affinity receptor, phage lambda receptor protein) OR (Maltose/maltodextrin transport ATP-binding protein MalK (EC 3.6.3.19) AND Maltose/maltodextrin ABC transporter, substrate binding periplasmic protein MalE AND Maltose/maltodextrin ABC transporter, permease protein MalF AND Maltose/maltodextrin ABC transporter, permease protein MalG)
H2O + Amylotriose <=> D-Glucose + Maltose (rxn05746; conditional)
  requires: Oligo-1,6-glucosidase (EC 3.2.1.10)
H2O [inside] + ATP [inside] + Maltose [outside] => ADP [inside] + Phosphate [inside] + H+ [inside] + Maltose [inside] (rxn05170; conditional)
  requires: Maltoporin (maltose/maltodextrin high-affinity receptor, phage lambda receptor protein) OR Maltose/maltodextrin transport ATP-binding protein MalK (EC 3.6.3.19) OR (Multiple sugar ABC transporter, substrate-binding protein AND Multiple sugar ABC transporter, membrane-spanning permease protein MsmF AND Multiple sugar ABC transporter, membrane-spanning permease protein MsmG) OR Multiple sugar ABC transporter, ATP-binding protein OR (Predicted rhamnose oligosaccharide ABC transport system, permease component 2 AND Predicted rhamnose oligosaccharide ABC transport system, substrate-binding component AND Predicted rhamnose oligosaccharide ABC transport system, permease component) OR (Maltose/maltodextrin ABC transporter, substrate binding periplasmic protein MalE AND Maltose/maltodextrin ABC transporter, permease protein MalF AND Maltose/maltodextrin ABC transporter, permease protein MalG)
H2O + beta-Methylglucoside <=> D-Glucose + Methanol (rxn09979; conditional)
  requires: Beta-glucosidase (EC 3.2.1.21)
5 H2O + Dextrin => 6 D-Glucose (rxn09989; conditional)
  requires: Oligo-1,6-glucosidase (EC 3.2.1.10)
NADH + H+ + (2E)-Hexenoyl-CoA => NAD + Hexanoyl-CoA (rxn10010; conditional)
  requires: Acyl-CoA dehydrogenase, short-chain specific (EC 1.3.99.2)
NADH + H+ + (2E)-Octenoyl-CoA => NAD + Octanoyl-CoA (rxn10011; conditional)
  requires: Acyl-CoA dehydrogenase, short-chain specific (EC 1.3.99.2)
NADH + H+ + (2E)-Decenoyl-CoA => NAD + Decanoyl-CoA (rxn10012; conditional)
  requires: Acyl-CoA dehydrogenase, short-chain specific (EC 1.3.99.2)
NADH + H+ + (2E)-Dodecenoyl-CoA => NAD + Lauroyl-CoA (rxn10013; conditional)
  requires: Acyl-CoA dehydrogenase, short-chain specific (EC 1.3.99.2)
NADH + H+ + (2E)-Tetradecenoyl-CoA => NAD + Myristoyl-CoA (rxn10014; conditional)
  requires: Acyl-CoA dehydrogenase, short-chain specific (EC 1.3.99.2)
Succinate [outside] + 3 H+ [outside] <=> Succinate [inside] + 3 H+ [inside] (rxn10157; conditional)
  requires: C4-dicarboxylate transporter DcuB AND C4-dicarboxylate transporter DcuA
Phosphoenolpyruvate [inside] + LACT [outside] <=> Pyruvate [inside] + Lactose-6-phosphate [inside] (rxn10865; conditional)
  requires: PTS system, lactose-specific IIC component (EC 2.7.1.69) OR PTS system, lactose-specific IIA component (EC 2.7.1.69) OR PTS system, lactose-specific IIB component (EC 2.7.1.69)
Ubiquinone-8 + tricarballylate <=> cis-Aconitate + Ubiquinol-8 (rxn12500; conditional)
  requires: TcuA: flavoprotein used to oxidize tricarballylate to cis-aconitate AND TcuB: works with TcuA to oxidize tricarballylate to cis-aconitate
H2O + Glucose-1-phosphate => Phosphate + D-Glucose (rxn00221; conditional)
  requires: Glucose-1-phosphatase (EC 3.1.3.10)
Citrate <=> Acetate + Oxaloacetate (rxn00265; conditional)
  requires: Citrate lyase beta chain (EC 4.1.3.6) OR Citrate lyase alpha chain (EC 4.1.3.6) OR Citrate lyase gamma chain, acyl carrier protein (EC 4.1.3.6) OR citrate (pro-3S)-lyase (EC 4.1.3.6)
L-Malate + Menaquinone 8 => Oxaloacetate + Menaquinol 8 (rxn08901; conditional)
  requires: Malate:quinone oxidoreductase (EC 1.1.5.4)
NADH + H+ + Menaquinone 8 => NAD + Menaquinol 8 (rxn08971; conditional)
  requires: NADH dehydrogenase (EC 1.6.99.3) OR NADH dehydrogenase, subunit 5
UDP-glucose + D-glucose-6-phosphate <=> UDP + H+ + Trehalose 6-phosphate (rxn00605; conditional)
  requires: Alpha,alpha-trehalose-phosphate synthase [UDP-forming] (EC 2.4.1.15)
Phosphate + Trehalose 6-phosphate <=> D-glucose-6-phosphate + beta-D-Glucose 1-phosphate (rxn04020; conditional)
  requires: Trehalose 6-phosphate phosphorylase (EC 2.4.1.216)
Inositol 1-phosphate <=> D-glucose-6-phosphate (rxn00609; conditional)
  requires: Inositol-1-phosphate synthase (EC 5.5.1.4)
Glycerol => H2O + Lactaldehyde (rxn00769; conditional)
  requires: Glycerol dehydratase medium subunit (EC 4.2.1.30) OR Glycerol dehydratase large subunit (EC 4.2.1.30) OR Glycerol dehydratase small subunit (EC 4.2.1.30)
H2O [inside] + ATP [inside] + Glycerol-3-phosphate [outside] => ADP [inside] + Phosphate [inside] + H+ [inside] + Glycerol-3-phosphate [inside] (rxn05158; conditional)
  requires: Glycerol-3-phosphate ABC transporter, ATP-binding protein UgpC (TC 3.A.1.1.3) OR Glycerol-3-phosphate ABC transporter, periplasmic glycerol-3-phosphate-binding protein (TC 3.A.1.1.3) OR Glycerol-3-phosphate ABC transporter, permease protein UgpE (TC 3.A.1.1.3) OR Glycerol-3-phosphate ABC transporter, permease protein UgpA (TC 3.A.1.1.3)
H+ [outside] + Glycerol-3-phosphate [outside] <=> H+ [inside] + Glycerol-3-phosphate [inside] (rxn05578; conditional)
  requires: Glycerol-3-phosphate transporter
Glycerol-3-phosphate + Ubiquinone-8 => Glycerone-phosphate + Ubiquinol-8 (rxn08556; conditional)
  requires: Aerobic glycerol-3-phosphate dehydrogenase (EC 1.1.5.3) OR (Anaerobic glycerol-3-phosphate dehydrogenase subunit A (EC 1.1.5.3) AND Anaerobic glycerol-3-phosphate dehydrogenase subunit B (EC 1.1.5.3))
H2O [inside] + ATP [inside] + D-Ribose [outside] => ADP [inside] + Phosphate [inside] + H+ [inside] + D-Ribose [inside] (rxn05160; conditional)
  requires: (Ribose ABC transport system, ATP-binding protein RbsA (TC 3.A.1.2.1) AND Ribose ABC transport system, periplasmic ribose-binding protein RbsB (TC 3.A.1.2.1) AND Ribose ABC transport system, permease protein RbsC (TC 3.A.1.2.1) AND Ribose ABC transport system, high affinity permease RbsD (TC 3.A.1.2.1)) OR Putative ribose uptake protein RbsU, GRP transporter family (TC 2.A.7.5)
H2O [inside] + ATP [inside] + D-Ribose [inside] => ADP [inside] + Phosphate [inside] + H+ [inside] + D-Ribose [outside] (rxn05644; conditional)
  requires: Ribose ABC transport system, ATP-binding protein RbsA (TC 3.A.1.2.1) AND Ribose ABC transport system, periplasmic ribose-binding protein RbsB (TC 3.A.1.2.1) AND Ribose ABC transport system, permease protein RbsC (TC 3.A.1.2.1) AND Ribose ABC transport system, high affinity permease RbsD (TC 3.A.1.2.1)
H+ [outside] + Cytidine [outside] <=> H+ [inside] + Cytidine [inside] (rxn05198; conditional)
  requires: Nucleoside permease NupC OR Nucleoside permease nupG
H+ [outside] + Uridine [outside] <=> H+ [inside] + Uridine [inside] (rxn05199; conditional)
  requires: Nucleoside permease NupC OR Nucleoside permease nupG
H+ [outside] + Thymidine [outside] <=> H+ [inside] + Thymidine [inside] (rxn05200; conditional)
  requires: Nucleoside permease NupC OR Nucleoside permease nupG
H+ [outside] + Deoxycytidine [outside] <=> H+ [inside] + Deoxycytidine [inside] (rxn05205; conditional)
  requires: Nucleoside permease NupC OR Nucleoside permease nupG
L-Malate [outside] + Na+ [outside] <=> L-Malate [inside] + Na+ [inside] (rxn05207; conditional)
  requires: Malate Na(+) symporter OR 2-oxoglutarate/malate translocator
H+ [inside] + L-Malate [inside] + D-Lactate [outside] + Na+ [outside] <=> H+ [outside] + L-Malate [outside] + D-Lactate [inside] + Na+ [inside] (rxn05208; conditional)
  requires: Malate Na(+) symporter
2 H+ [outside] + L-Malate [outside] + L-Lactate [inside] + Na+ [inside] <=> 2 H+ [inside] + L-Malate [inside] + L-Lactate [outside] + Na+ [outside] (rxn05604; conditional)
  requires: Malate Na(+) symporter
H+ [outside] + L-Lactate [outside] <=> H+ [inside] + L-Lactate [inside] (rxn05602; conditional)
  requires: L-lactate permease
Ca2+ [outside] + H+ [outside] + Citrate [outside] <=> Ca2+ [inside] + H+ [inside] + Citrate [inside] (rxn05213; conditional)
  requires: Ca(2+) Citrate symporter (TC 2.A.11.1.2)
H+ [outside] + Citrate [outside] + Mg [outside] <=> H+ [inside] + Citrate [inside] + Mg [inside] (rxn05214; conditional)
  requires: Mg(2+) Citrate transporter (TC 2.A.11.1.1)
H+ [outside] + Mg [outside] + Isocitrate [outside] <=> H+ [inside] + Mg [inside] + Isocitrate [inside] (rxn05589; conditional)
  requires: Mg(2+) Citrate transporter (TC 2.A.11.1.1)
H+ [outside] + Inosine [outside] <=> H+ [inside] + Inosine [inside] (rxn05316; conditional)
  requires: Nucleoside permease NupC OR Nucleoside permease nupG
H+ [outside] + Deoxyadenosine [outside] <=> H+ [inside] + Deoxyadenosine [inside] (rxn05317; conditional)
  requires: Nucleoside permease nupG AND Nucleoside permease NupC
H+ [outside] + Adenosine [outside] <=> H+ [inside] + Adenosine [inside] (rxn05318; conditional)
  requires: Nucleoside permease NupC OR Nucleoside permease nupG
H2O [inside] + ATP [inside] + Thyminose [outside] => ADP [inside] + Phosphate [inside] + H+ [inside] + Thyminose [inside] (rxn05549; conditional)
  requires: Ribose ABC transport system, ATP-binding protein RbsA (TC 3.A.1.2.1) AND Ribose ABC transport system, periplasmic ribose-binding protein RbsB (TC 3.A.1.2.1) AND Ribose ABC transport system, permease protein RbsC (TC 3.A.1.2.1) AND Ribose ABC transport system, high affinity permease RbsD (TC 3.A.1.2.1)
H+ [outside] + Aminoethanol [outside] <=> H+ [inside] + Aminoethanol [inside] (rxn05551; conditional)
  requires: Ethanolamine permease
2 Phosphate [inside] + D-glucose-6-phosphate [outside] <=> 2 Phosphate [outside] + D-glucose-6-phosphate [inside] (rxn05563; conditional)
  requires: Hexose phosphate transport protein UhpT
H2O + Arbutin-6P <=> D-glucose-6-phosphate + Quinol (rxn08025; conditional)
  requires: 6-phospho-beta-glucosidase (EC 3.2.1.86)
H+ [outside] + D-Mucic acid [outside] <=> H+ [inside] + D-Mucic acid [inside] (rxn05565; conditional)
  requires: D-glucarate permease OR D-galactarate permease
H+ [outside] + GLCN [outside] <=> H+ [inside] + GLCN [inside] (rxn05571; conditional)
  requires: L-idonate, D-gluconate, 5-keto-D-gluconate transporter OR High-affinity gluconate transporter GntT OR Gluconate permease, Bsu4004 homolog
H+ [outside] + D-Glucarate [outside] <=> H+ [inside] + D-Glucarate [inside] (rxn05572; conditional)
  requires: D-glucarate permease OR D-galactarate permease
Glycerol [inside] <=> Glycerol [outside] (rxn05581; conditional)
  requires: Glycerol uptake facilitator protein
H+ [outside] + L-Inositol [outside] <=> H+ [inside] + L-Inositol [inside] (rxn05593; conditional)
  requires: Major myo-inositol transporter IolT OR Minor myo-inositol transporter IolF
H+ [outside] + L-Malate [outside] <=> H+ [inside] + L-Malate [inside] (rxn05605; conditional)
  requires: Anaerobic C4-dicarboxylate transporter DcuB OR C4-dicarboxylate transport protein OR 2-oxoglutarate/malate translocator
L-Malate + Ubiquinone-8 => Oxaloacetate + Ubiquinol-8 (rxn08900; conditional)
  requires: Malate:quinone oxidoreductase (EC 1.1.5.4)
H+ [outside] + Melibiose [outside] <=> H+ [inside] + Melibiose [inside] (rxn05612; conditional)
  requires: Melibiose carrier protein, Na+/melibiose symporter
H+ [outside] + L-Rhamnose [outside] <=> H+ [inside] + L-Rhamnose [inside] (rxn05646; conditional)
  requires: L-rhamnose-proton symporter
H+ [outside] + Sorbitol [outside] <=> H+ [inside] + Sorbitol [inside] (rxn05648; conditional)
  requires: Glucitol/sorbitol-specific transport protein gutA
H+ [outside] + 2-keto-3-deoxygluconate [outside] <=> H+ [inside] + 2-keto-3-deoxygluconate [inside] (rxn05681; conditional)
  requires: 2-keto-3-deoxygluconate permease (KDG permease)
Phosphate + Glycogen <=> Glucose-1-phosphate + glycogen(n-1) (rxn05740; conditional)
  requires: Maltodextrin phosphorylase (EC 2.4.1.1) OR Glycogen phosphorylase (EC 2.4.1.1)
ADPglucose + glycogen(n-1) <=> ADP + Glycogen (rxn08615; conditional)
  requires: Glycogen synthase, ADP-glucose transglucosylase (EC 2.4.1.21)
Glycolate + 2-Demethylmenaquinone 8 => Glyoxalate + 2-Demethylmenaquinol 8 (rxn08657; conditional)
  requires: Glycolate dehydrogenase (EC 1.1.99.14), subunit GlcD AND Glycolate dehydrogenase (EC 1.1.99.14), FAD-binding subunit GlcE AND Glycolate dehydrogenase (EC 1.1.99.14), iron-sulfur subunit GlcF
D-Lactate + Ubiquinone-8 => Pyruvate + Ubiquinol-8 (rxn08783; conditional)
  requires: D-lactate dehydrogenase (EC 1.1.1.28)
Phosphate + Maltopentaose <=> Glucose-1-phosphate + Maltotetraose (rxn08941; conditional)
  requires: Maltodextrin phosphorylase (EC 2.4.1.1)
Phosphate + Maltohexaose <=> Glucose-1-phosphate + Maltopentaose (rxn08942; conditional)
  requires: Maltodextrin phosphorylase (EC 2.4.1.1)
Phosphate + Maltoheptaose <=> Glucose-1-phosphate + Maltohexaose (rxn08943; conditional)
  requires: Maltodextrin phosphorylase (EC 2.4.1.1)
D-Gulitol [outside] <=> D-Gulitol [inside] (rxn09661; conditional)
  requires: Glucitol/sorbitol-specific transport protein gutA
H2O + Salicin-6P => D-glucose-6-phosphate + Saligenin (rxn09992; conditional)
  requires: 6-phospho-beta-glucosidase (EC 3.2.1.86)
L-Aspartate [outside] + 3 H+ [outside] <=> L-Aspartate [inside] + 3 H+ [inside] (rxn10155; conditional)
  requires: C4-dicarboxylate transporter DcuB AND C4-dicarboxylate transporter DcuA
2 Phosphate [inside] + L-Fucose 1-phosphate [outside] <=> 2 Phosphate [outside] + L-Fucose 1-phosphate [inside] (rxn10188; conditional)
  requires: Hexose phosphate transport protein UhpT
H+ + Malonate => CO2 + Acetate (rxn12206; conditional)
  requires: Malonate decarboxylase delta subunit AND Phosphoribosyl-dephospho-CoA transferase (EC 2.7.7.-) AND Malonate decarboxylase gamma subunit AND Malonyl CoA acyl carrier protein transacylase (EC 2.3.1.39) AND Malonate decarboxylase alpha subunit AND Malonate decarboxylase beta subunit AND Triphosphoribosyl-dephospho-CoA synthetase (EC 2.7.8.25)
Malonate [outside] + Na+ [outside] <=> Malonate [inside] + Na+ [inside] (rxn12432; conditional)
  requires: Malonate transporter, MadM subunit AND Malonate transporter, MadL subunit

The pathway above is Carbohydrates.